Synechococcus elongatus PCC 7942: enzymatic reactions outside pathways, EC 3.4

Source: SynelCyc

Reactions:
- H2O + an oligopeptide => a peptide + a peptide (EC 3.4.24.70; 3.4.24.70-RXN)
   enzyme: Oligopeptidase A, encoded by opdA (SYNPCC7942_1708)
- a peptide + H2O => a proteinogenic amino acid + a peptide (EC 3.4.11.9; 3.4.11.9-RXN)
   enzyme: aminopeptidase P, encoded by pepP (SYNPCC7942_0075)
- 2 peptidoglycan dimer (E. faeciums) + 3 H2O => H+ + a peptidoglycan with D,D cross-link (E. faecium) + 4 D-alanine + di-trans,octa-cis-undecaprenyl diphosphate (EC 3.4.16.4; RXN-11351)
   enzyme: D-alanyl-D-alanine carboxypeptidase/D-alanyl-D-alanine-endopeptidase, encoded by dacB (SYNPCC7942_1934)
- pro-interleukin-1β + H2O => mature pro-interleukin-1β (EC 3.4.22.36; 3.4.22.36-RXN)
   enzyme: protease, encoded by SYNPCC7942_0481
- H2O + a protein => a peptide + a peptide (EC 3.4.23.49; 3.4.21.87-RXN)
   enzyme: protease, encoded by SYNPCC7942_0481
- D-alanyl-D-alanine + H2O => 2 D-alanine (EC 3.4.13.22; 3.4.13.22-RXN)
   enzyme: D-alanyl-D-alanine dipeptidase, encoded by dpdX (SYNPCC7942_0432); located in cell wall (sensu Gram-negative Bacteria)
- UDP-N-acetyl-α-D-muramoyl-L-alanyl-γ-D-glutamyl-meso-2,6-diaminopimeloyl-D-alanyl-D-alanine + H2O => UDP-N-acetylmuramoyl-L-alanyl-γ-D-glutamyl-meso-2,6-diaminopimeloyl-D-alanine + D-alanine (EC 3.4.17.8; 3.4.17.8-RXN)
   enzyme: D-alanyl-D-alanine carboxypeptidase/D-alanyl-D-alanine-endopeptidase, encoded by dacB (SYNPCC7942_1934)
- a peptide with an N-terminal Xaa-L-proline + H2O => a proteinogenic amino acid + a peptide with an N-terminal L-proline + H+ (EC 3.4.11.1; 3.4.11.1-RXN)
   enzyme: Leucyl aminopeptidase, encoded by pepA (SYNPCC7942_1190); located in cytosol
- 2 peptidoglycan dimer (S. aureus) + 3 H2O => H+ + a peptidoglycan with D,D cross-link (S. aureus) + 4 D-alanine + di-trans,octa-cis-undecaprenyl diphosphate (EC 3.4.16.4; RXN-11065)
   enzyme: D-alanyl-D-alanine carboxypeptidase/D-alanyl-D-alanine-endopeptidase, encoded by dacB (SYNPCC7942_1934)
- a protein + H2O => n peptide (EC 3.4.24.55; 3.4.24.55-RXN)
   enzyme: protease, encoded by SYNPCC7942_0481
- a prolipoprotein + H2O => a lipoprotein + a cleaved lipoprotein signal peptide (EC 3.4.23.36; 3.4.23.36-RXN)
   enzyme: lipoprotein signal peptidase, encoded by lspA (SYNPCC7942_1726); located in inner membrane
- 2 peptidoglycan dimer (meso-diaminopimelate containing) => a peptidoglycan with D,D cross-links (meso-diaminopimelate containing) + D-alanine (EC 3.4.16.4; RXN-11302)
   enzyme: D-alanyl-D-alanine carboxypeptidase/D-alanyl-D-alanine-endopeptidase, encoded by dacB (SYNPCC7942_1934)
   enzyme: peptidoglycan DD transpeptidase, encoded by ftsI (SYNPCC7942_0482); located in membrane; evidence: computational, PMID 15189570
- a peptide with a leader sequence + H2O => a peptide + a leader sequence (EC 3.4.21.89; 3.4.21.89-RXN)
   enzyme: signal peptidase, encoded by SYNPCC7942_0487; located in membrane
   enzyme: peptidase, encoded by lepB1 (SYNPCC7942_0478); located in membrane
- H2O + a protein => a peptide + a peptide (EC 3.4.21.102; 3.4.21.102-RXN)
   enzyme: carboxyl-terminal protease, encoded by SYNPCC7942_0712, ctpA (SYNPCC7942_2330), SYNPCC7942_0516
- a lipid II + H2O => an Und-PP-[β-D-GlcNAc-(1→4)]-N-acetylmuramyl-(tetrapeptide) + D-alanine (EC 3.4.16.4; 3.4.16.4-RXN)
   enzyme: D-alanyl-D-alanine carboxypeptidase/D-alanyl-D-alanine-endopeptidase, encoded by dacB (SYNPCC7942_1934)
- a O-sialoglycoprotein + H2O => n peptide (EC 3.4.24.57; 3.4.24.57-RXN)
   enzyme: metalloendopeptidase, putative, glycoprotease family, encoded by SYNPCC7942_1251; located in cytosol
- a peptide with an N-terminal L-methionine + H2O => L-methionine + a peptide + H+ (EC 3.4.11.18; 3.4.11.18-RXN)
   enzyme: methionine aminopeptidase, type I, encoded by map (SYNPCC7942_2446)
- H2O + a type IV prepilin => an N-terminal L-phenylalanyl-[type IV prepilin] + a peptide (EC 3.4.23.43; 3.4.23.43-RXN)
   enzyme: Prepilin peptidase, encoded by pilD (SYNPCC7942_1935); located in inner membrane
- H2O + a protein => a peptide + a peptide (EC 3.4.21.92; 3.4.21.92-RXN)
   enzyme: Clp protease, encoded by clpX (SYNPCC7942_2526) + clpP2 (SYNPCC7942_2525) + clpP1 (SYNPCC7942_1554), clpR (SYNPCC7942_2538) + clpP3 (SYNPCC7942_2537) + clpC (SYNPCC7942_0260) + clpS1 (SYNPCC7942_0690) + clpS2 (SYNPCC7942_0476); evidence: experimental, PMID 17371875
   enzyme: protease, encoded by SYNPCC7942_0481
- an oligopeptide + H2O => a peptide + a peptide (EC 3.4.21.83; 3.4.21.83-RXN)
   enzyme: protease, encoded by SYNPCC7942_0481
- UDP-N-acetyl-α-D-muramoyl-L-alanyl-γ-D-glutamyl-L-lysyl-D-alanyl-D-alanine + H2O => UDP-N-acetyl-α-D-muramoyl-L-alanyl-γ-D-glutamyl-L-lysyl-D-alanine + D-alanine (EC 3.4.17.14; 3.4.17.14-RXN)
   enzyme: D-alanyl-D-alanine carboxypeptidase/D-alanyl-D-alanine-endopeptidase, encoded by dacB (SYNPCC7942_1934)
